Pathway: 1-deoxy-D-xylulose 5-phosphate biosynthesis
Organism: Edwardsiella ictaluri (strain 93-146)

Class: Metabolic intermediate biosynthesis

Sub-pathway: 1-deoxy-D-xylulose 5-phosphate from D-glyceraldehyde 3-phosphate and pyruvate
Step 1 of 1: 1-deoxy-D-xylulose-5-phosphate synthase, gene dxs (NT01EI_1061), UniProt C5BCH9, EC 2.2.1.7
  D-glyceraldehyde 3-phosphate + pyruvate + H(+) = 1-deoxy-D-xylulose 5-phosphate + CO2 [RHEA:12605]
  Cofactors: Mg(2+), thiamine diphosphate
  Evidence for the pathway: by sequence model
